MNXR199141: 3'-phosphoadenylyl-sulfate:heparan-sulfate-containing-L-iduronate-2-sulfate 3-sulfotransferase

Reaction: adenosine 3',5'-bisphosphate (MNXM1103458) + 3-O-Sulfated heparan sulfate containing L-iduronate 2-sulfate (MNXM1562539) = 3'-phosphoadenylyl sulfate (MNXM1104555) + Heparan sulfate containing L-iduronate 2-sulfate (MNXM1562538)
Mass and charge balanced.
Compounds:
- adenosine 3',5'-bisphosphate (MNXM1103458; chebi:58343), C10H11N5O10P2, charge -4, SMILES NC1=NC=NC2=C1N=CN2[C@@H]1O[C@H](COP(=O)([O-])[O-])[C@@H](OP(=O)([O-])[O-])[C@H]1O
- 3-O-Sulfated heparan sulfate containing L-iduronate 2-sulfate (MNXM1562539; keggC:C22555), C12H18NO17S2*3, charge 0, SMILES [*]OC[C@H]1O[C@H](O[*])[C@H](N)[C@@H](OS(=O)(=O)O)[C@@H]1O[C@@H]1O[C@@H](C(=O)O)[C@@H](O[*])[C@H](O)[C@H]1OS(=O)(=O)O
- 3'-phosphoadenylyl sulfate (MNXM1104555; chebi:58339), C10H11N5O13P2S, charge -4, SMILES NC1=NC=NC2=C1N=CN2[C@@H]1O[C@H](COP(=O)([O-])OS(=O)(=O)[O-])[C@@H](OP(=O)([O-])[O-])[C@H]1O
- Heparan sulfate containing L-iduronate 2-sulfate (MNXM1562538; keggC:C22554), C12H18NO14S*3, charge 0, SMILES [*]OC[C@H]1O[C@H](O[*])[C@H](N)[C@@H](O)[C@@H]1O[C@@H]1O[C@@H](C(=O)O)[C@@H](O[*])[C@H](O)[C@H]1OS(=O)(=O)O
EC numbers: 2.8.2.30 ([heparan sulfate]-glucosamine 3-sulfotransferase 3)

The same reaction in each source database:
- KEGG R13048 (3'-phosphoadenylyl-sulfate:heparan-sulfate-containing-L-iduronate-2-sulfate 3-sulfotransferase): 3'-Phosphoadenylyl sulfate + Heparan sulfate containing L-iduronate 2-sulfate <=> Adenosine 3',5'-bisphosphate + 3-O-Sulfated heparan sulfate containing L-iduronate 2-sulfate
